INCENP (inner centromere protein antigens 135/155kDa)
Signalling relations curated in SPIKE. Organism: Homo sapiens.

Upstream: AURKB activates (+) INCENP by phosphorylation [Marumoto 2005, PMID 15630414]
Downstream: INCENP activates (+) PLK1 by physical interaction [Kang 2009, PMID 19228686]
Downstream: INCENP activates (+) AURKB by physical interaction [Sessa 2005, PMID 15866179]
Interacts with: CBX5 (Y2H) [PMID 17145710]; BIRC5 (IP) [PMID 16239925]; H2AZ1 (IP) [PMID 12660166]; AURKB (IP) [PMID 16239925]